Diisohexadecanoylphosphatidylserine (cpd15694) in ModelSEED biochemistry

formula C38H72NO10P, charge -2, mass 733.0

Formed in:
- L-Serine + CDP-1,2-diisohexadecanoylglycerol <=> CMP + 2 H+ + Diisohexadecanoylphosphatidylserine (rxn10231, EC 2.7.8.8)
Consumed in:
- 2 H+ + Diisohexadecanoylphosphatidylserine <=> CO2 + Diisohexadecanoylphosphatidylethanolamine (rxn10237, EC 4.1.1.65)